Curated chemical-gene interactions, Comparative Toxicogenomics Database
Organism: Mus musculus

Effects on cell and tissue processes:
- the compound inhibits the reaction [oligomycin A results in increased negative regulation of ATP biosynthetic process], in Myocytes, Cardiac, Cell Line (PMID 28942281)
- the compound inhibits the reaction [Oxygen deficiency results in increased negative regulation of ATP biosynthetic process], in Myocytes, Cardiac, Cell Line (PMID 28942281)
- the compound results in decreased positive regulation of mitochondrial membrane potential, in Myocytes, Cardiac, Cell Line (PMID 28942281)

Compound: alexidine (MeSH C001570)
